A glycan

Properties
Mass: 1081
Composition: (Gal)1 (GalNAc)2 (GlcNAc)1 (Neu5Ac)1

Classification
Glycan epitopes [br08111.html]

This glycan is (Gal)1 (GalNAc)2 (GlcNAc)1 (Neu5Ac)1.
KEGG glycan G11522

Cross-references
GlyTouCan: G74114HO
JCGGDB: JCGG-STR015614

References
Capon C et al. Sd(a)-antigen-like structures carried on core 3 are prominent features of glycans from the mucin of normal human descending colon. Biochem J 358:657-64 (2001) PMID:11577689
